Koduru2022 - Lactobacillus plantarum JDM1 (BioModels MODEL2210190007): Glycine, serine and threonine metabolism
Organism: Lactiplantibacillus plantarum JDM1
14 reactions and 13 genes.

reaction | equation | compartment | EC | gene rule | PMID
4HTHRS: threonine synthase | H2O + O Phospho 4 hydroxy L threonine => 4-Hydroxy-L-threonine + Phosphate | cytosol | 4.2.3.1 | COBRAProtein17 [JDM1_RS11125] | -
HSK: homoserine kinase | ATP + L-Homoserine => ADP + H+ + O-Phospho-L-homoserine | cytosol | 2.7.1.39 | COBRAProtein398 [JDM1_RS02340] | -
THRS: threonine synthase | H2O + O-Phospho-L-homoserine => Phosphate + L-Threonine | cytosol | 4.2.3.1 | COBRAProtein17 [JDM1_RS11125] | -
THRA: threonine aldolase | L-Threonine <=> Acetaldehyde + Glycine | cytosol | 4.1.2.5 | - | -
SER_AL: L-threonine deaminase | L-Threonine => 2-Oxobutanoate + Ammonium | cytosol | 4.3.1.19 | - | -
THRD: L-threonine dehydrogenase | NAD+ + L-Threonine => L-2-Amino-3-oxobutanoate + 2 H+ + NADH | cytosol | 1.1.1.103 | COBRAProtein132 [JDM1_RS14235] | -
PGCD: phosphoglycerate dehydrogenase | 3-Phospho-D-glycerate + NAD+ => 3-Phosphohydroxypyruvate + H+ + NADH | cytosol | 1.1.1.95 | COBRAProtein550 [JDM1_RS11265] or COBRAProtein548 [JDM1_RS00920] or COBRAProtein549 [JDM1_RS03250] | -
PSERT: phosphoserine transaminase | 3-Phosphohydroxypyruvate + L-Glutamate => 2-Oxoglutarate + O-Phospho-L-serine | cytosol | 2.6.1.52 | COBRAProtein623 [JDM1_RS00925] | -
PSP_L: phosphoserine phosphatase (L-serine) | H2O + O-Phospho-L-serine => Phosphate + L-Serine | cytosol | 3.1.3.3 | - | -
SERD_L: L-serine deaminase | L-Serine => Ammonium + Pyruvate | cytosol | 4.3.1.17 | COBRAProtein676 [JDM1_RS02000] and COBRAProtein677 [JDM1_RS02005] | -
AEPPT: 2-aminoethylphosphonate-pyruvate transaminase | (2-Aminoethyl)phosphonate + Pyruvate => L-Alanine + Phosphonoacetaldehyde | cytosol | 2.6.1.37 | COBRAProtein72 [JDM1_RS02945] | -
SERD_D: D-serine deaminase | D-Serine => Ammonium + Pyruvate | cytosol | 4.3.1.18 | COBRAProtein675 [JDM1_RS11205] | -
AMDHAT: S aminomethyldihydrolipoylprotein 6S tetrahydrofolate aminomethyltransferase ammonia forming | S aminomethyldihydrolipoamide + 5,6,7,8-Tetrahydrofolate => Lipoamide + 5,10-Methylenetetrahydrofolate + Ammonia | cytosol | 2.1.2.10 | COBRAProtein307 [JDM1_RS10960] | -
CYSTGS: L-homeserine ammonia-lyase | L-Homoserine => 2-Oxobutanoate + Ammonium | cytosol | 4.4.1.1 | COBRAProtein185 [JDM1_RS01110] | -